BUB1B
Organism: Homo sapiens
Identifier: O60566
Protein name: Mitotic checkpoint serine/threonine-protein kinase BUB1 beta

Regulation collected from pathway and interaction resources:
PLK1 (Serine/threonine-protein kinase PLK1) activates BUB1B [HINT, NCI-PID, PhosphoSite, REACH, RLIMS-P, SIGNOR, SPIKE, Sparser, Wang, dbPTM, iPTMnet, phosphoELM; PMID 17376779, 28410192, 17785528, 27568981, 19015317, 22566210, 23079597, 23455478, 23695676, 26259146, 27308323, 33280275, 19228686]
CDK1 (Cyclin-dependent kinase 1) activates BUB1B [HPRD, PhosphoSite, REACH, RLIMS-P, SIGNOR, Sparser, Wang, iPTMnet, phosphoELM; PMID 20016069, 23079597, 23345399, 33207204, 17785528, 20633640, 23637705, 26259146, 29971233, 30100357, 33248027]
KNL1 (Outer kinetochore KNL1 complex subunit KNL1) activates BUB1B [DIP, HINT, IntAct, Lit-BM-17, SIGNOR; PMID 22000412, 17981135, 20220147, 21199919, 25852190]
CENPE (Centromere-associated protein E) activates BUB1B [BioGRID, HPRD, Lit-BM-17, SIGNOR; PMID 20237434, 9763420, 10477750, 12925705]
KAT2B (Histone acetyltransferase KAT2B) acts on BUB1B [HINT, IntAct, dbPTM, iPTMnet; PMID 19407811, 24825348]
TTK (Dual specificity protein kinase TTK) acts on BUB1B [HPRD, PhosphoSite, iPTMnet, phosphoELM; PMID 19015317, 24151075]
MYC (Myc proto-oncogene protein) activates BUB1B [SPIKE; PMID 17093053]
Signalling regulators without a cited paper, each activates BUB1B: CCNB1, CDC14B [Wang]
CDK5RAP2 (CDK5 regulatory subunit-associated protein 2) induces transcription of BUB1B [SIGNOR; PMID 19282672]
FOXM1 (Forkhead box protein M1) induces transcription of BUB1B [ExTRI, NTNU.Curated; PMID 23002205]
STAT6 (Signal transducer and activator of transcription 6) regulates transcription of BUB1B [PAZAR; PMID 21828071]
TP53 (Cellular tumor antigen p53) induces transcription of BUB1B [ExTRI, GEREDB, NTNU.Curated; PMID 15870277]
ZNF143 (Zinc finger protein 143) induces transcription of BUB1B [ExTRI, GEREDB, TRRUST, DoRothEA confidence D; PMID 17478512]
Acetylation at Lys250 by KAT2B [dbPTM; PMID 19407811]
Phosphorylation at Ser435 by TTK [HPRD, PhosphoSite, phosphoELM]
Phosphorylation at Ser543 by CDK1 [HPRD, PhosphoSite, phosphoELM]; TTK [HPRD, PhosphoSite, phosphoELM]
Phosphorylation at Thr620 by CDK1 [REACH, SIGNOR, Sparser; PMID 17785528, 20633640, 23637705, 29971233, 33248027]
Phosphorylation at Ser670 by CDK1 [HPRD, PhosphoSite, REACH, RLIMS-P, Sparser, phosphoELM; PMID 23345399, 26259146, 29971233, 30100357]; TTK [HPRD, PhosphoSite, phosphoELM]
Phosphorylation at Ser676 by PLK1 [KEA, NCI-PID, PhosphoSite, REACH, SIGNOR, Sparser, dbPTM, phosphoELM; PMID 17785528, 22566210, 23455478, 23695676, 26259146, 27308323, 33280275]
Phosphorylation at Thr680 by PLK1 [PhosphoSite, SIGNOR; PMID 23079597]
Phosphorylation at Thr792 by PLK1 [PhosphoSite, SIGNOR, dbPTM; PMID 17376779]
Phosphorylation at Thr1008 by PLK1 [PhosphoSite, SIGNOR, dbPTM; PMID 17376779]
Phosphorylation at Ser1043 by CDK1 [HPRD, PhosphoSite, phosphoELM]; TTK [HPRD, PhosphoSite, phosphoELM]
Binding partners, no direction known: BUB1 [BioGRID, HINT, IntAct, Lit-BM-17; PMID 9914370, 20220147, 25852190, 33961781, 31515488, 20360068, 26148513, 26186194]; CDC23 [HINT, Wang; PMID 26496610, 32707033, 33961781, 35271311]; FZR1 [HINT, Wang; PMID 23091007, 25505175]; MAD2L1 [HINT, IntAct, Lit-BM-17, Wang; PMID 20212161, 21300909, 21525009, 21772247, 22000412, 23791783, 25383541, 25669885, 25852190, 27509861, 27522463, 32307883, 33961781, 11535616, 20512932, 22100920, 23754430, 24151075, 25012665, 25482201, 25673878, 26986935]; PPP2R5A [ELM, HINT; PMID 23079597, 23345399, 23789096, 27350047, 27453045, 27998540, 37219487]; PPP2R5C [ELM, HINT; PMID 23079597, 23345399, 23789096, 27350047, 27453045, 27998540]

Intercellular roles and location: intracellular, receptor